ZNF841 (Homo sapiens): relations recorded in Comparative Toxicogenomics Database

ZNF841 is affected by Lactic Acid [PMID 30851411]; N(alpha)-methyl-L-tryptophan [PMID 31054353]; Resveratrol [PMID 23557933]; aflatoxin B1 [PMID 27153756]; butanal [PMID 26079696]; cisplatin [PMID 27392435]; copper(II) sulfate [PMID 19549813]; niclosamide [PMID 36318118]; propanal [PMID 26079696]; sodium arsenite [PMID 34032870]; sunitinib [PMID 31533062]; temozolomide [PMID 31758290].